YNCQ0015W (SGD:S000007317)
Organism: Saccharomyces cerevisiae S288C
Type: Gene Ontology causal activity model

Annotated activities:
- YNCQ0015W acts in mitochondrial translation [mutant phenotype: PMID 7024270]
- YNCQ0015W has triplet codon-amino acid adaptor activity [match to sequence model: PMID 9023104]
Other statements:
- YNCQ0015W (located in mitochondrion) [mutant phenotype: PMID 7024270]